ARFGAP2: pathway-derived functional interactions
Reactome functional interaction network. Organism: Homo sapiens.

- ARFGAP2 is functionally linked, without direction, to [same complex, shared input] ANK1, ANK2, ANK3, ARCN1, ARF4, BET1, CD55, CD59, COPA, COPB1, COPB2, COPE, COPG1, COPG2, COPZ1, COPZ2, FOLR1, GBF1, INS, KDELR1, KDELR2, KDELR3, RAB1B, SEC22B, SPTA1, SPTAN1, SPTB, SPTBN1, SPTBN2, SPTBN4, SPTBN5, SURF4, TMED10, TMED2, TMED3, TMED7, TMED9, USO1, YKT6.